Pathway: lipid IV(A) biosynthesis
Organism: Klebsiella pneumoniae subsp. pneumoniae (strain ATCC 700721 / MGH 78578)

Class: Glycolipid biosynthesis

Sub-pathway: lipid IV(A) from (3R)-3-hydroxytetradecanoyl-[acyl-carrier-protein] and UDP-N-acetyl-alpha-D-glucosamine
Step 1 of 6: Acyl-[acyl-carrier-protein]--UDP-N-acetylglucosamine O-acyltransferase, gene lpxA (KPN78578_01930), UniProt A6T4Y3, EC 2.3.1.129
  a (3R)-hydroxyacyl-[ACP] + UDP-N-acetyl-alpha-D-glucosamine = a UDP-3-O-[(3R)-3-hydroxyacyl]-N-acetyl-alpha-D-glucosamine + holo-[ACP] [RHEA:67812]
  Location: Cytoplasm
  Evidence for the pathway: by sequence model
Step 2 of 6: UDP-3-O-acyl-N-acetylglucosamine deacetylase, gene lpxC (KPN78578_00990), UniProt A6T4N9, EC 3.5.1.108
  a UDP-3-O-[(3R)-3-hydroxyacyl]-N-acetyl-alpha-D-glucosamine + H2O = a UDP-3-O-[(3R)-3-hydroxyacyl]-alpha-D-glucosamine + acetate [RHEA:67816]
  Cofactors: Zn(2+)
  Function: Catalyzes the hydrolysis of UDP-3-O-myristoyl-N-acetylglucosamine to form UDP-3-O-myristoylglucosamine and acetate, the committed step in lipid A biosynthesis.
  Evidence for the pathway: by sequence model
Step 4 of 6: UDP-2,3-diacylglucosamine hydrolase, gene lpxH (KPN78578_04700), UniProt A6T5R0, EC 3.6.1.54
  UDP-2-N,3-O-bis[(3R)-3-hydroxytetradecanoyl]-alpha-D-glucosamine + H2O = 2-N,3-O-bis[(3R)-3-hydroxytetradecanoyl]-alpha-D-glucosaminyl 1-phosphate + UMP + 2 H(+) [RHEA:25213]
  Cofactors: Mn(2+)
  Location: Cell inner membrane; Peripheral membrane protein; Cytoplasmic side
  Function: Hydrolyzes the pyrophosphate bond of UDP-2,3-diacylglucosamine to yield 2,3-diacylglucosamine 1-phosphate (lipid X) and UMP by catalyzing the attack of water at the alpha-P atom. Involved in the biosynthesis of lipid A, a phosphorylated glycolipid that anchors the lipopolysaccharide to the outer membrane of the cell.
  Evidence for the pathway: by sequence model
Step 5 of 6: Lipid-A-disaccharide synthase, gene lpxB (KPN78578_01940), UniProt A6T4Y4, EC 2.4.1.182
  2-N,3-O-bis[(3R)-3-hydroxytetradecanoyl]-alpha-D-glucosaminyl 1-phosphate + UDP-2-N,3-O-bis[(3R)-3-hydroxytetradecanoyl]-alpha-D-glucosamine = lipid A disaccharide (E. coli) + UDP + H(+) [RHEA:22668]
  a lipid X + a UDP-2-N,3-O-bis[(3R)-3-hydroxyacyl]-alpha-D-glucosamine = a lipid A disaccharide + UDP + H(+) [RHEA:67828]
  Evidence for the pathway: by sequence model
Step 6 of 6: Tetraacyldisaccharide 4'-kinase, gene lpxK (KPN78578_09170), UniProt A6T707, EC 2.7.1.130
  a lipid A disaccharide + ATP = a lipid IVA + ADP + H(+) [RHEA:67840]
  Evidence for the pathway: by sequence model
